Relations of Homo sapiens ZNF556 in Comparative Toxicogenomics Database, through Pathway Commons

ZNF556 is affected by 4,4'-sulfonyldiphenol [PMID 31601247]; BKM120 [PMID 36139627]; N(alpha)-methyl-L-tryptophan [PMID 31054353]; all-trans-retinoic acid [PMID 23724009]; benzo[a]pyrene [PMID 27901495]; copper(II) sulfate [PMID 19549813]; cyclosporin A [PMID 25562108]; hydralazine [PMID 17183730]; leflunomide [PMID 28988120]; potassium chromate [PMID 22714537]; silicon dioxide [PMID 23806026]; sotorasib [PMID 36139627]; trametinib [PMID 36139627]; valproic acid [PMID 17183730].